A drug

Efficacy:
Antineoplastic

The drug described above: Galinpepimut-S (USAN)
KEGG drug D10937

Comment:
pleural mesothelioma WT1 vaccine
Antineoplastic for those cancers presenting with Wilm's tumor 1 proteins

Cross-references:
PubChem: 346930786
